SCS22, Scs22p (Saccharomyces cerevisiae S288c)
==============================================

Lipid-related gene in the LIPID MAPS Proteome Database (LMP007434). Gene ID 852186. UniProt Q6Q595.

Synonyms: -
Alternate names: Scs22p
Function: Targets proteins containing a FFAT motif to membranes (By similarity). Involved in regulation of phospholipid metabolism. {ECO:0000250, ECO:0000269 PubMed:15668246}.
Similarity: Belongs to the VAMP-associated protein (VAP) (TC 9.B.17) family. {ECO:0000305}.
Similarity: Contains 1 MSP domain. {ECO:0000255 PROSITE- ProRule:PRU00132}.
Subcellular Location: Membrane {ECO:0000305}; Single-pass type IV membrane protein {ECO:0000305}.
GO function: structural molecule activity (IEA)
GO process: endoplasmic reticulum membrane organization (IGI); phospholipid biosynthetic process (IGI); regulation of phosphatidylinositol dephosphorylation (IGI)
GO component: integral component of membrane (IEA)
Domains: MSP domain; PapD-like